6,7,4'-trihydroxyisoflavone biosynthesis

Organisms with evidence: Glycine max, Trifolium pratense, Glycyrrhiza echinata
Source: MetaCyc

Identifier: PWY-5061
Pathway class: Isoflavonoid Biosynthesis
Linked pathways: (2S)-liquiritigenin -> isoflavonoid biosynthesis I
Expected taxonomic range: Fabaceae

Reaction steps:
1. (2S)-liquiritigenin + a reduced [NADPH-hemoprotein reductase] + oxygen => 6,7,4'-trihydroxyflavanone + an oxidized [NADPH-hemoprotein reductase] + H2O (EC 1.14.14.-; RXN-7654)
   enzyme: flavone-6-hydroxylase [Glycine max], encoded by CYP71D9 (O81971)
2. 6,7,4'-trihydroxyflavanone + a reduced [NADPH-hemoprotein reductase] + oxygen => 2,6,7,4'-tetrahydroxyisoflavanone + an oxidized [NADPH-hemoprotein reductase] + H2O (EC 1.14.14.-; RXN-7655)
   enzyme: 6,7,4'-trihydroxyflavanone,NADPH:oxygen oxidoreductase [Trifolium pratense], encoded by IFS-Tp (Q84QI4)
   enzyme: 6,7,4'-trihydroxyflavanone,NADPH:oxygen oxidoreductase, gene not recorded (protein isoflavone synthase)
   enzyme: 6,7,4'-trihydroxyflavanone,NADPH:oxygen oxidoreductase [Glycyrrhiza echinata], encoded by CYP93C2
   enzyme: 6,7,4'-trihydroxyflavanone,NADPH:oxygen oxidoreductase [Glycine max], encoded by CYP93C1v2
3. 2,6,7,4'-tetrahydroxyisoflavanone => 6,7,4'-trihydroxyisoflavone + H2O (EC 4.2.1.-; RXN-7656)
   enzyme: 2,6,7,4'-tetrahydroxyisoflavanone hydro-lyase(6,7,4'-trihydroxyisoflavone forming), gene not recorded (protein 2-hydroxyisoflavanone dehydratase)
   enzyme: 2,6,7,4'-tetrahydroxyisoflavanone hydro-lyase(6,7,4'-trihydroxyisoflavone forming) [Glycine max], encoded by HIDH

Genes (5): CYP71D9, IFS-Tp, CYP93C2, CYP93C1v2, HIDH
